# AFP (alpha fetoprotein)

Organism: Homo sapiens
Source: OmniPath curated transcription factor targets

Targets, with the resources that list them (1):
- YAP1 (Yes1 associated transcriptional regulator): KEGG
